Activation of the mitogen-activated protein kinase (MAPK) pathway in thyroid cancer by mutant BRAF
BRAF mutation in papillary thyroid carcinoma. Xinying Li, et al. Int J Clin Exp Med. 2012;5(4):310-315. PMC3443896, F1

The activation of the mitogen-activated protein kinase (MAPK) pathway in thyroid cancer by mutant BRAF. The most common genetic alternation in papillary thyroid cancer, BRAF mutation, stimulates constitutive signaling which bypasses the need for extracellular mitogenic signals. Subsequently phosphorylation of downstream MER1/2 and ERK1/2 results in transcriptional regulation of various genes which are involved in cell proliferation, differential, survival, tumorigenesis, and the process of EMT.

Possible Homo sapiens genes, matched automatically to the figure's text: KRAS, HRAS, NRAS, BRAF, RARA, RAB40B, RARB, RARG, MAP2K1, MAP2K2, MAPK3, MAPK1, ITK, SLC22A3
